MNXR180097: TR_met220_c_v

Reaction: N(2)-succinyl-L-arginine (MNXM1756) [side 1] = N(2)-succinyl-L-arginine (MNXM1756) [side 2]
Mass and charge balanced. Transport between compartments.

The same reaction in each source database:
- ModelSEED rxn32080 (TR_met220_c_v): N2-Succinyl-L-arginine [inside] = N2-Succinyl-L-arginine [outside]
